16alpha-hydroxy-beta-amyrin (cpd32566) in ModelSEED biochemistry

formula C30H50O2, charge 0, mass 442.724; SMILES CC1(C)CC[C@]2(C)[C@H](O)C[C@]3(C)C(=CC[C@@H]4[C@@]5(C)CC[C@H](O)C(C)(C)[C@@H]5CC[C@]43C)[C@@H]2C1; InChIKey VLRYIIPJIVGFIV-PXCMFJNASA-N

Synonyms: olean-12-ene-3beta,16alpha-diol

MetaCyc CPD-20420; ChEBI 140655

Formed in:
- O2 + beta-Amyrin + Reduced flavin <=> H2O + H+ + Flavin + 16alpha-hydroxy-beta-amyrin (rxn47294, EC 1.14.14.el)
- O2 + beta-amyrin + reduced [NADPH--hemoprotein reductase] <=> H2O + H+ + 16alpha-hydroxy-beta-amyrin + oxidized [NADPH--hemoprotein reductase] (rxn54141)